RHEA:60008: a tRNA precursor + 2 CTP = a tRNA with a 3' CC end + 2 diphosphate

Left side:
- a tRNA precursor: GENERIC:10465; reactive part a 3'-terminal ribonucleotide residue (CHEBI:74896)
- 2 x CTP [CTP(4−)]: CHEBI:37563; formula C9H12N3O14P3, charge -4; SMILES Nc1ccn([C@@H]2O[C@H](COP(=O)([O-])OP(=O)([O-])OP(=O)([O-])[O-])[C@@H](O)[C@H]2O)c(=O)n1
Right side:
- a tRNA with a 3' CC end: GENERIC:15488; reactive part tRNA 3'-terminal nucleotidyl-cytidyl-cytidine residue (CHEBI:83069)
- 2 x diphosphate [diphosphate(3−)]: CHEBI:33019; formula HO7P2, charge -3; SMILES O=P([O-])([O-])OP(=O)([O-])O
Reaction SMILES (left to right): *[C@@H]1O[C@H](COP(*)(=O)[O-])[C@@H](O)[C@H]1O.NC1=NC(=O)N([C@@H]2O[C@H](COP(=O)([O-])OP(=O)([O-])OP(=O)([O-])[O-])[C@@H](O)[C@H]2O)C=C1.NC1=NC(=O)N([C@@H]2O[C@H](COP(=O)([O-])OP(=O)([O-])OP(=O)([O-])[O-])[C@@H](O)[C@H]2O)C=C1>>*[C@@H]1O[C@H](COP(*)(=O)[O-])[C@@H](OP(=O)([O-])OC[C@H]2O[C@@H](N3C=CC(N)=NC3=O)[C@H](O)[C@@H]2OP(=O)([O-])OC[C@H]2O[C@@H](N3C=CC(N)=NC3=O)[C@H](O)[C@@H]2O)[C@H]1O.O=P([O-])([O-])OP(=O)([O-])O.O=P([O-])([O-])OP(=O)([O-])O
Status: approved, chemically balanced.
Gene Ontology function: GO:0052927 CC tRNA cytidylyltransferase activity

Enzymes curated in Swiss-Prot (8 proteins, 8 organisms):
- Aquifex aeolicus (strain VF5): aq_2158, CC-adding tRNA nucleotidyltransferase (O67911; physiological direction left-to-right; experimental; PMID:11701927, PMID:24389024)
- Deinococcus radiodurans (strain ATCC 13939 / DSM 20539 / JCM 16871 / CCUG 27074 / LMG 4051 / NBRC 15346 / NCIMB 9279 / VKM B-1422 / R1): DR_0983, CC-adding tRNA nucleotidyltransferase (Q9RVP2; physiological direction left-to-right; experimental; PMID:12370185)
- Geobacter sulfurreducens (strain ATCC 51573 / DSM 12127 / PCA): GSU2184, CC-adding tRNA nucleotidyltransferase (Q74B57; physiological direction left-to-right; experimental; PMID:18952795)
- Halalkalibacterium halodurans (strain ATCC BAA-125 / DSM 18197 / FERM 7344 / JCM 9153 / C-125) (Bacillus halodurans): BH1684, CC-adding tRNA nucleotidyltransferase (Q9KC89; physiological direction left-to-right; experimental; PMID:16109934)
- Schizosaccharomyces pombe (strain 972 / ATCC 24843) (Fission yeast): cca1, tRNA nucleotidyltransferase cca1 (Q9UTQ0; experimental; PMID:30988468)
- Shouchella clausii (strain KSM-K16) (Alkalihalobacillus clausii): ABC2069, CC-adding tRNA nucleotidyltransferase (Q5WGA1; physiological direction left-to-right; experimental; PMID:18523015)
- Synechocystis sp. (strain ATCC 27184 / PCC 6803 / Kazusa): sll0825, CC-adding tRNA nucleotidyltransferase (Q55428; physiological direction left-to-right; experimental; PMID:12370185)
- Thermus thermophilus (strain ATCC BAA-163 / DSM 7039 / HB27): TT_C0556, CC-adding tRNA nucleotidyltransferase (Q72K91; physiological direction left-to-right; experimental; PMID:18523015)

Literature: PMID:12370185, PMID:11701927, PMID:18952795, PMID:18523015, PMID:30528393
